# UTRN
Type: protein
Organism: Homo sapiens
Identifier: P46939
Protein name: Utrophin

Curated causal relations that act on it:
- MARK2 (Serine/threonine-protein kinase MARK2) up-regulates UTRN by phosphorylation at Ser1258 (TLEERMKsTEVLPEK).
  Evidence (PMID 19945424; Homo sapiens, muscle, skeletal muscle): Par-1b, interacts with the utrophin-dg complex, and positively regulates the interaction between utrophin and dg. Ser1258 within r9 is specifically phosphorylated by par-1b.